Curated chemical-gene interactions, Comparative Toxicogenomics Database (part 19 of 22)
Organism: Rattus norvegicus

- [[Blood Glucose deficiency co-treated with the compound deficiency] results in increased positive regulation of glial cell proliferation] which results in increased expression of GFAP protein, in Ileum, Enteric Nervous System, Neuroglia (PMID 29427784)
- Resveratrol inhibits the reaction [[Blood Glucose deficiency co-treated with the compound deficiency] results in increased positive regulation of glial cell proliferation], in Ileum, Enteric Nervous System, Neuroglia (PMID 29427784)
- Resveratrol inhibits the reaction [[[Blood Glucose deficiency co-treated with the compound deficiency] results in increased positive regulation of glial cell proliferation] which results in increased expression of GFAP protein], in Ileum, Enteric Nervous System, Neuroglia (PMID 29427784)
- 3-nitropropionic acid inhibits the reaction [[the compound deficiency co-treated with Blood Glucose deficiency] results in increased positive regulation of glutamate secretion], in Hippocampus (PMID 29045497)
- 3-nitropropionic acid inhibits the reaction [[the compound deficiency co-treated with Blood Glucose deficiency] results in increased positive regulation of glutamate secretion], in Frontal Lobe (PMID 29045497)
- Acetylcysteine inhibits the reaction [[the compound deficiency co-treated with Blood Glucose deficiency] results in increased positive regulation of glutamate secretion], in Hippocampus (PMID 29045497)
- Acetylcysteine inhibits the reaction [[the compound deficiency co-treated with Blood Glucose deficiency] results in increased positive regulation of glutamate secretion], in Frontal Lobe (PMID 29045497)
- Ceftriaxone inhibits the reaction [[the compound deficiency co-treated with Blood Glucose deficiency] results in increased positive regulation of glutamate secretion], in Hippocampus (PMID 29045497)
- Ceftriaxone inhibits the reaction [[the compound deficiency co-treated with Blood Glucose deficiency] results in increased positive regulation of glutamate secretion], in Frontal Lobe (PMID 29045497)
- [the compound deficiency co-treated with Blood Glucose deficiency] results in increased positive regulation of glutamate secretion, in Hippocampus (PMID 29045497)
- [the compound deficiency co-treated with Blood Glucose deficiency] results in increased positive regulation of glutamate secretion, in Frontal Lobe (PMID 29045497)
- the compound results in increased positive regulation of glutathione peroxidase activity, in Brain (PMID 35212449)
- ginsenoside Rg1 inhibits the reaction [the compound deficiency results in increased positive regulation of glycolytic process], in Myocytes, Cardiac, Cell Line (PMID 26593335)
- the compound deficiency results in increased positive regulation of glycolytic process, in Brain (PMID 26079057)
- the compound deficiency results in increased positive regulation of glycolytic process, in Myocytes, Cardiac, Cell Line (PMID 26593335)
- [Apigenin co-treated with the compound deficiency] results in increased positive regulation of heart contraction, in Heart Ventricles (PMID 31930969)
- the compound deficiency results in increased positive regulation of hypoxia-inducible factor-1alpha signaling pathway, in Hepatocytes, Cells, Cultured (PMID 12719791)
- RAC1 protein inhibits the reaction [the compound deficiency results in increased positive regulation of hypoxia-inducible factor-1alpha signaling pathway], in Hepatocytes, Cells, Cultured (PMID 12719791)
- ginsenoside Rg1 inhibits the reaction [the compound deficiency results in increased positive regulation of inflammatory response], in Lung (PMID 37923178)
- kaempferol inhibits the reaction [the compound deficiency results in increased positive regulation of inflammatory response], in Lung (PMID 37923178)
- the compound deficiency results in increased positive regulation of inflammatory response, in Lung (PMID 37923178)
- the compound deficiency results in increased positive regulation of JNK cascade, in Myoblasts, Cardiac, Cell Line (PMID 29139225)
- [the compound deficiency results in increased positive regulation of JNK cascade] which results in decreased expression of BCL2 protein, in Myoblasts, Cardiac, Cell Line (PMID 29139225)
- [the compound deficiency results in increased positive regulation of JNK cascade] which results in increased expression of NPPA protein, in Myoblasts, Cardiac, Cell Line (PMID 29139225)
- [the compound deficiency results in increased positive regulation of JNK cascade] which results in increased phosphorylation of JUN protein, in Myoblasts, Cardiac, Cell Line (PMID 29139225)
- [the compound deficiency results in increased positive regulation of JNK cascade] which results in increased phosphorylation of MAPK8 protein, in Myoblasts, Cardiac, Cell Line (PMID 29139225)
- [the compound deficiency results in increased positive regulation of JNK cascade] which results in increased phosphorylation of MAPK9 protein, in Myoblasts, Cardiac, Cell Line (PMID 29139225)
- Tea inhibits the reaction [the compound deficiency results in increased positive regulation of JNK cascade], in Myoblasts, Cardiac, Cell Line (PMID 29139225)
- [Blood Glucose deficiency co-treated with the compound deficiency] results in increased positive regulation of leukocyte adhesion to vascular endothelial cell, in Pia Mater, Microvessels (PMID 22557973)
- chelerythrine inhibits the reaction [Quercetin inhibits the reaction [[Blood Glucose deficiency co-treated with the compound deficiency] results in increased positive regulation of leukocyte adhesion to vascular endothelial cell]], in Pia Mater, Microvessels (PMID 22557973)
- Quercetin inhibits the reaction [[Blood Glucose deficiency co-treated with the compound deficiency] results in increased positive regulation of leukocyte adhesion to vascular endothelial cell], in Pia Mater, Microvessels (PMID 22557973)
- tyrphostin 47 inhibits the reaction [Quercetin inhibits the reaction [[Blood Glucose deficiency co-treated with the compound deficiency] results in increased positive regulation of leukocyte adhesion to vascular endothelial cell]], in Pia Mater, Microvessels (PMID 22557973)
- the compound results in increased positive regulation of leukocyte chemotaxis, in Lung (PMID 35212449)
- ginsenoside Rg1 inhibits the reaction [the compound deficiency results in increased positive regulation of lipid catabolic process], in Lung (PMID 37923178)
- kaempferol inhibits the reaction [the compound deficiency results in increased positive regulation of lipid catabolic process], in Lung (PMID 37923178)
- the compound deficiency results in increased positive regulation of lipid catabolic process, in Lung (PMID 37923178)
- 1-(3,4-dihydroxyphenyl)-3-(2-methoxyphenyl)prop-2-en-1-one inhibits the reaction [[the compound deficiency co-treated with Blood Glucose deficiency] results in increased positive regulation of macrophage chemotaxis], in Retina (PMID 28063877)
- [the compound deficiency co-treated with Blood Glucose deficiency] results in increased positive regulation of macrophage chemotaxis, in Retina (PMID 28063877)
- [Blood Glucose deficiency co-treated with the compound deficiency] results in increased positive regulation of microglial cell activation, in Hippocampus (PMID 29560022)
- [[Blood Glucose deficiency co-treated with the compound deficiency] results in increased positive regulation of microglial cell activation] which results in increased expression of AIF1 protein, in Hippocampus (PMID 29560022)
- HU 308 inhibits the reaction [[Blood Glucose deficiency co-treated with the compound deficiency] results in increased positive regulation of microglial cell activation], in Hippocampus (PMID 29560022)
- HU 308 inhibits the reaction [[[Blood Glucose deficiency co-treated with the compound deficiency] results in increased positive regulation of microglial cell activation] which results in increased expression of AIF1 protein], in Hippocampus (PMID 29560022)
- iodopravadoline inhibits the reaction [peoniflorin inhibits the reaction [[Blood Glucose deficiency co-treated with the compound deficiency] results in increased positive regulation of microglial cell activation]], in Hippocampus (PMID 29560022)
- iodopravadoline inhibits the reaction [peoniflorin inhibits the reaction [[[Blood Glucose deficiency co-treated with the compound deficiency] results in increased positive regulation of microglial cell activation] which results in increased expression of AIF1 protein]], in Hippocampus (PMID 29560022)
- [the compound deficiency co-treated with Blood Glucose deficiency] results in increased positive regulation of microglial cell activation, in CA1 Region, Hippocampal (PMID 25727173)
- [the compound deficiency co-treated with Blood Glucose deficiency] results in increased positive regulation of microglial cell activation, in Dentate Gyrus (PMID 25727173)
- peoniflorin inhibits the reaction [[Blood Glucose deficiency co-treated with the compound deficiency] results in increased positive regulation of microglial cell activation], in Hippocampus (PMID 29560022)
- peoniflorin inhibits the reaction [[[Blood Glucose deficiency co-treated with the compound deficiency] results in increased positive regulation of microglial cell activation] which results in increased expression of AIF1 protein], in Hippocampus (PMID 29560022)
- Resveratrol inhibits the reaction [[the compound deficiency co-treated with Blood Glucose deficiency] results in increased positive regulation of microglial cell activation], in CA1 Region, Hippocampal (PMID 25727173)
- the compound deficiency results in increased positive regulation of mitochondrial calcium ion concentration, in Hippocampus, Neurons, Cells, Cultured (PMID 25911325)
- Ru 360 inhibits the reaction [the compound deficiency results in increased positive regulation of mitochondrial calcium ion concentration], in Hippocampus, Neurons, Cells, Cultured (PMID 25911325)
- 3-(2,4-dichloro-5-methoxyphenyl)-2-sulfanyl-4(3H)-quinazolinone inhibits the reaction [Glucose inhibits the reaction [Sevoflurane inhibits the reaction [the compound deficiency results in increased positive regulation of mitochondrial fission]]], in Myocytes, Cardiac, Cells, Cultured (PMID 27684054)
- epigallocatechin gallate inhibits the reaction [the compound deficiency results in increased positive regulation of mitochondrial fission], in Pulmonary Artery, Muscle, Smooth, Vascular, Myocytes, Smooth Muscle (PMID 28478070)
- Glucose inhibits the reaction [Sevoflurane inhibits the reaction [the compound deficiency results in increased positive regulation of mitochondrial fission]], in Myocytes, Cardiac, Cells, Cultured (PMID 27684054)
- the compound deficiency promotes the reaction [Glucose results in increased positive regulation of mitochondrial fission], in Myocytes, Cardiac, Cells, Cultured (PMID 27684054)
- the compound deficiency results in increased positive regulation of mitochondrial fission, in Myocytes, Cardiac, Cells, Cultured (PMID 27684054)
- the compound deficiency results in increased positive regulation of mitochondrial fission, in Pulmonary Artery, Muscle, Smooth, Vascular, Myocytes, Smooth Muscle (PMID 28478070)
- Sevoflurane inhibits the reaction [the compound deficiency results in increased positive regulation of mitochondrial fission], in Myocytes, Cardiac, Cells, Cultured (PMID 27684054)
- 3-(2,4-dichloro-5-methoxyphenyl)-2-sulfanyl-4(3H)-quinazolinone inhibits the reaction [Glucose inhibits the reaction [Sevoflurane inhibits the reaction [the compound deficiency results in increased positive regulation of mitochondrial membrane permeability]]], in Myocytes, Cardiac, Cells, Cultured (PMID 27684054)
- Cyclosporine inhibits the reaction [[the compound deficiency co-treated with the compound] inhibits the reaction [Calcium results in increased positive regulation of mitochondrial membrane permeability]], in Myocardium, Mitochondria (PMID 34358556)
- Glucose inhibits the reaction [Sevoflurane inhibits the reaction [the compound deficiency results in increased positive regulation of mitochondrial membrane permeability]], in Myocytes, Cardiac, Cells, Cultured (PMID 27684054)
- [the compound deficiency co-treated with the compound] inhibits the reaction [Calcium results in increased positive regulation of mitochondrial membrane permeability], in Myocardium, Mitochondria (PMID 34358556)
- the compound deficiency promotes the reaction [Glucose results in increased positive regulation of mitochondrial membrane permeability], in Myocytes, Cardiac, Cells, Cultured (PMID 27684054)
- the compound deficiency results in increased positive regulation of mitochondrial membrane permeability, in Myocytes, Cardiac, Cells, Cultured (PMID 27684054)
- sappanone A inhibits the reaction [[the compound deficiency co-treated with the compound] inhibits the reaction [Calcium results in increased positive regulation of mitochondrial membrane permeability]], in Myocardium, Mitochondria (PMID 34358556)
- Sevoflurane inhibits the reaction [the compound deficiency results in increased positive regulation of mitochondrial membrane permeability], in Myocytes, Cardiac, Cells, Cultured (PMID 27684054)
- 3-(2,4-dichloro-5-methoxyphenyl)-2-sulfanyl-4(3H)-quinazolinone inhibits the reaction [Glucose inhibits the reaction [Sevoflurane inhibits the reaction [the compound deficiency results in decreased positive regulation of mitochondrial membrane potential]]], in Myocytes, Cardiac, Cells, Cultured (PMID 27684054)
- 4-phenylbutyric acid inhibits the reaction [the compound deficiency results in decreased positive regulation of mitochondrial membrane potential], in Myocytes, Cardiac, Cells, Cultured (PMID 25450231)
- Apigenin inhibits the reaction [the compound deficiency results in increased positive regulation of mitochondrial membrane potential], in Pulmonary Artery, Myocytes, Smooth Muscle (PMID 31930969)
- Carbenoxolone inhibits the reaction [[the compound deficiency co-treated with Glucose deficiency] results in increased positive regulation of mitochondrial membrane potential], in CA1 Region, Hippocampal, Interneurons, GABAergic Neurons (PMID 25966616)
- ginsenoside Rg1 inhibits the reaction [the compound deficiency results in decreased positive regulation of mitochondrial membrane potential], in Myocytes, Cardiac, Cell Line (PMID 26593335)
- Glucose inhibits the reaction [Sevoflurane inhibits the reaction [the compound deficiency results in decreased positive regulation of mitochondrial membrane potential]], in Myocytes, Cardiac, Cells, Cultured (PMID 27684054)
- HIF1A protein inhibits the reaction [Apigenin inhibits the reaction [the compound deficiency results in increased positive regulation of mitochondrial membrane potential]], in Pulmonary Artery, Myocytes, Smooth Muscle (PMID 31930969)
- methyllycaconitine inhibits the reaction [[the compound deficiency co-treated with Glucose deficiency] results in increased positive regulation of mitochondrial membrane potential], in CA1 Region, Hippocampal, Interneurons, GABAergic Neurons (PMID 25966616)
- notoginsenoside R1 inhibits the reaction [[the compound co-treated with [the compound deficiency co-treated with Glucose deficiency]] results in decreased positive regulation of mitochondrial membrane potential], in Cerebral Cortex, Neurons (PMID 24720662)
- [the compound co-treated with [the compound deficiency co-treated with Glucose deficiency]] results in decreased positive regulation of mitochondrial membrane potential, in Cerebral Cortex, Neurons (PMID 24720662)
- [the compound deficiency co-treated with Glucose deficiency] results in increased positive regulation of mitochondrial membrane potential, in CA1 Region, Hippocampal, Interneurons, GABAergic Neurons (PMID 25966616)
- the compound deficiency promotes the reaction [Glucose results in decreased positive regulation of mitochondrial membrane potential], in Myocytes, Cardiac, Cells, Cultured (PMID 27684054)
- the compound deficiency results in decreased positive regulation of mitochondrial membrane potential, in Myocytes, Cardiac, Cells, Cultured (PMID 25450231, 27684054)
- the compound deficiency results in decreased positive regulation of mitochondrial membrane potential, in Myocytes, Cardiac, Cell Line (PMID 26593335)
- the compound deficiency results in increased positive regulation of mitochondrial membrane potential, in Pulmonary Artery, Myocytes, Smooth Muscle (PMID 31930969)
- Sevoflurane inhibits the reaction [the compound deficiency results in decreased positive regulation of mitochondrial membrane potential], in Myocytes, Cardiac, Cells, Cultured (PMID 27684054)
- 15-Hydroxy-11 alpha,9 alpha-(epoxymethano)prosta-5,13-dienoic Acid inhibits the reaction [notoginsenoside R1 inhibits the reaction [[the compound co-treated with [the compound deficiency co-treated with Glucose deficiency]] results in decreased positive regulation of mitochondrion organization]], in Myocytes, Cardiac, Cell Line (PMID 25305180)
- notoginsenoside R1 inhibits the reaction [[the compound co-treated with [the compound deficiency co-treated with Glucose deficiency]] results in decreased positive regulation of mitochondrion organization], in Myocytes, Cardiac, Cell Line (PMID 25305180)
- [the compound co-treated with [the compound deficiency co-treated with Glucose deficiency]] results in decreased positive regulation of mitochondrion organization, in Myocytes, Cardiac (PMID 25305180)
- Y 27632 inhibits the reaction [[the compound co-treated with [the compound deficiency co-treated with Glucose deficiency]] results in decreased positive regulation of mitochondrion organization], in Myocytes, Cardiac, Cell Line (PMID 25305180)
- [[the compound deficiency co-treated with Arsenic] results in decreased expression of SLBP protein] which results in increased positive regulation of mRNA alternative polyadenylation, in Liver, Cell Line, Tumor (PMID 37021545)
- the compound results in increased positive regulation of multicellular organism growth, in Body Regions (PMID 35212449)
- 5-chloro-2-(3-(4-phenyl-3,6-dihydro-1(2H)-pyridinyl)propyl)-4(3H)-quinazolinone inhibits the reaction [[the compound deficiency co-treated with Blood Glucose deficiency] results in increased positive regulation of NAD+ ADP-ribosyltransferase activity], in Cerebral Cortex (PMID 15075382)
- 5-chloro-2-(3-(4-phenyl-3,6-dihydro-1(2H)-pyridinyl)propyl)-4(3H)-quinazolinone inhibits the reaction [[the compound deficiency co-treated with Blood Glucose deficiency] results in increased positive regulation of NAD+ ADP-ribosyltransferase activity], in Corpus Striatum (PMID 15075382)
- 5-chloro-2-(3-(4-phenyl-3,6-dihydro-1(2H)-pyridinyl)propyl)-4(3H)-quinazolinone inhibits the reaction [[[the compound deficiency co-treated with Blood Glucose deficiency] results in increased positive regulation of NAD+ ADP-ribosyltransferase activity] which results in decreased abundance of NAD], in Cerebral Cortex (PMID 15075382)
- 5-chloro-2-(3-(4-phenyl-3,6-dihydro-1(2H)-pyridinyl)propyl)-4(3H)-quinazolinone inhibits the reaction [[[the compound deficiency co-treated with Blood Glucose deficiency] results in increased positive regulation of NAD+ ADP-ribosyltransferase activity] which results in decreased abundance of NAD], in Corpus Striatum (PMID 15075382)
- 5-chloro-2-(3-(4-phenyl-3,6-dihydro-1(2H)-pyridinyl)propyl)-4(3H)-quinazolinone inhibits the reaction [[[the compound deficiency co-treated with Blood Glucose deficiency] results in increased positive regulation of NAD+ ADP-ribosyltransferase activity] which results in increased abundance of Poly Adenosine Diphosphate Ribose], in Cerebral Cortex (PMID 15075382)
- necrostatin-1 inhibits the reaction [[the compound deficiency co-treated with Blood Glucose deficiency] results in increased positive regulation of NAD+ ADP-ribosyltransferase activity], in Intestinal Mucosa (PMID 29605020)
- necrostatin-1 promotes the reaction [N-(oxo-5,6-dihydrophenanthridin-2-yl)-N,N-dimethylacetamide hydrochloride inhibits the reaction [[the compound deficiency co-treated with Blood Glucose deficiency] results in increased positive regulation of NAD+ ADP-ribosyltransferase activity]], in Intestinal Mucosa (PMID 29605020)
- N-(oxo-5,6-dihydrophenanthridin-2-yl)-N,N-dimethylacetamide hydrochloride inhibits the reaction [[the compound deficiency co-treated with Blood Glucose deficiency] results in increased positive regulation of NAD+ ADP-ribosyltransferase activity], in Intestinal Mucosa (PMID 29605020)
- [the compound deficiency co-treated with Blood Glucose deficiency] results in increased positive regulation of NAD+ ADP-ribosyltransferase activity, in Cerebral Cortex (PMID 15075382)
- [the compound deficiency co-treated with Blood Glucose deficiency] results in increased positive regulation of NAD+ ADP-ribosyltransferase activity, in Corpus Striatum (PMID 15075382)
- [the compound deficiency co-treated with Blood Glucose deficiency] results in increased positive regulation of NAD+ ADP-ribosyltransferase activity, in Intestinal Mucosa (PMID 29605020)
- [[the compound deficiency co-treated with Blood Glucose deficiency] results in increased positive regulation of NAD+ ADP-ribosyltransferase activity] which results in decreased abundance of NAD, in Cerebral Cortex (PMID 15075382)
- [[the compound deficiency co-treated with Blood Glucose deficiency] results in increased positive regulation of NAD+ ADP-ribosyltransferase activity] which results in decreased abundance of NAD, in Corpus Striatum (PMID 15075382)
- [[the compound deficiency co-treated with Blood Glucose deficiency] results in increased positive regulation of NAD+ ADP-ribosyltransferase activity] which results in increased abundance of Poly Adenosine Diphosphate Ribose, in Cerebral Cortex (PMID 15075382)
- [[the compound deficiency co-treated with Blood Glucose deficiency] results in increased positive regulation of NAD+ ADP-ribosyltransferase activity] which results in increased abundance of Poly Adenosine Diphosphate Ribose, in Corpus Striatum (PMID 15075382)
- N-(oxo-5,6-dihydrophenanthridin-2-yl)-N,N-dimethylacetamide hydrochloride inhibits the reaction [the compound deficiency results in increased positive regulation of NAD metabolic process], in Myoblasts, Cardiac, Cell Line (PMID 17131054)
- N-(oxo-5,6-dihydrophenanthridin-2-yl)-N,N-dimethylacetamide hydrochloride inhibits the reaction [[the compound deficiency results in increased positive regulation of NAD metabolic process] which results in decreased abundance of NAD], in Myoblasts, Cardiac, Cell Line (PMID 17131054)
- the compound deficiency results in increased positive regulation of NAD metabolic process, in Myoblasts, Cardiac, Cell Line (PMID 17131054)
- [the compound deficiency results in increased positive regulation of NAD metabolic process] which results in decreased abundance of NAD, in Myoblasts, Cardiac, Cell Line (PMID 17131054)
- AG 1879 inhibits the reaction [[the compound deficiency co-treated with Glucose deficiency] results in increased positive regulation of NAD(P)H oxidase activity], in Myocytes, Cardiac, Cell Line (PMID 29702141)
- Antigen-Antibody Complex inhibits the reaction [[the compound deficiency co-treated with Glucose deficiency] results in increased positive regulation of NAD(P)H oxidase activity], in Myocytes, Cardiac, Cell Line (PMID 29702141)
- Antigen-Antibody Complex inhibits the reaction [[the compound deficiency co-treated with Glucose deficiency] results in increased positive regulation of NAD(P)H oxidase activity], in Heart Ventricles, Myocardium (PMID 29702141)
- Chlorpromazine inhibits the reaction [[the compound deficiency co-treated with Glucose deficiency] results in increased positive regulation of NAD(P)H oxidase activity], in Myocytes, Cardiac, Cell Line (PMID 29702141)
- [the compound deficiency co-treated with Glucose deficiency] results in increased positive regulation of NAD(P)H oxidase activity, in Myocytes, Cardiac, Cell Line (PMID 29702141)
- [the compound deficiency co-treated with Glucose deficiency] results in increased positive regulation of NAD(P)H oxidase activity, in Heart Ventricles, Myocardium (PMID 29702141)
- 3-(2,4-dichloro-5-methoxyphenyl)-2-sulfanyl-4(3H)-quinazolinone inhibits the reaction [Glucose inhibits the reaction [Sevoflurane inhibits the reaction [the compound deficiency results in increased positive regulation of necrotic cell death]]], in Myocytes, Cardiac, Cells, Cultured (PMID 27684054)
- cardamonin inhibits the reaction [[the compound deficiency co-treated with Blood Glucose deficiency] results in increased positive regulation of necrotic cell death], in Liver, Hepatocytes (PMID 28966130)
- Glucose inhibits the reaction [Sevoflurane inhibits the reaction [the compound deficiency results in increased positive regulation of necrotic cell death]], in Myocytes, Cardiac, Cells, Cultured (PMID 27684054)
- N-(oxo-5,6-dihydrophenanthridin-2-yl)-N,N-dimethylacetamide hydrochloride inhibits the reaction [the compound deficiency results in increased positive regulation of necrotic cell death], in Myoblasts, Cardiac, Cell Line (PMID 17131054)
- [the compound deficiency co-treated with Blood Glucose deficiency] results in increased positive regulation of necrotic cell death, in Hepatocytes (PMID 24058562)
- [the compound deficiency co-treated with Blood Glucose deficiency] results in increased positive regulation of necrotic cell death, in Myocardium (PMID 21113057)
- [the compound deficiency co-treated with Blood Glucose deficiency] results in increased positive regulation of necrotic cell death, in Liver, Hepatocytes (PMID 28966130)
- the compound deficiency promotes the reaction [Glucose results in increased positive regulation of necrotic cell death], in Myocytes, Cardiac, Cells, Cultured (PMID 27684054)
- the compound deficiency results in increased positive regulation of necrotic cell death, in Myocytes, Cardiac, Cells, Cultured (PMID 27684054)
- the compound deficiency results in increased positive regulation of necrotic cell death, in Myoblasts, Cardiac, Cell Line (PMID 17131054)
- Sevoflurane inhibits the reaction [the compound deficiency results in increased positive regulation of necrotic cell death], in Myocytes, Cardiac, Cells, Cultured (PMID 27684054)
- sodium bisulfide inhibits the reaction [[the compound deficiency co-treated with Blood Glucose deficiency] results in increased positive regulation of necrotic cell death], in Hepatocytes (PMID 24058562)
- 2-hydroxy-5-(2,3,5,6-tetrafluoro-4-trifluoromethyl-benzylamino)benzoic acid inhibits the reaction [[the compound deficiency co-treated with Glucose deficiency] affects positive regulation of neuronal action potential], in CA3 Region, Hippocampal, Neurons (PMID 23733585)
- 6-hydroxy-2,5,7,8-tetramethylchroman-2-carboxylic acid inhibits the reaction [[the compound deficiency co-treated with Glucose deficiency] affects positive regulation of neuronal action potential], in CA3 Region, Hippocampal, Neurons (PMID 23733585)
- Excitatory Amino Acid Antagonists inhibits the reaction [[the compound deficiency co-treated with Glucose deficiency] affects positive regulation of neuronal action potential], in CA3 Region, Hippocampal, Neurons (PMID 23733585)
- ifenprodil inhibits the reaction [[the compound deficiency co-treated with Glucose deficiency] affects positive regulation of neuronal action potential], in CA3 Region, Hippocampal, Neurons (PMID 23733585)
- [the compound deficiency co-treated with Glucose deficiency] affects positive regulation of neuronal action potential, in CA3 Region, Hippocampal, Neurons (PMID 23733585)
- [the compound deficiency co-treated with Glucose deficiency] results in decreased positive regulation of neuronal action potential, in CA1 Region, Hippocampal, Neurons (PMID 25966616)
- 1-(3,4-dihydroxyphenyl)-3-(2-methoxyphenyl)prop-2-en-1-one inhibits the reaction [[the compound deficiency co-treated with Blood Glucose deficiency] results in increased positive regulation of neuron apoptotic process], in Retinal Ganglion Cells (PMID 28063877)
- [the compound deficiency co-treated with Blood Glucose deficiency] results in increased positive regulation of neuron apoptotic process, in Retinal Ganglion Cells (PMID 28063877)
- 3,5-dihydroxyphenylglycine inhibits the reaction [[the compound deficiency co-treated with Glucose deficiency] results in increased positive regulation of neuron death], in CA1 Region, Hippocampal (PMID 22639866)
- benzyloxycarbonylvalyl-alanyl-aspartyl fluoromethyl ketone inhibits the reaction [3,5-dihydroxyphenylglycine inhibits the reaction [[the compound deficiency co-treated with Glucose deficiency] results in increased positive regulation of neuron death]], in CA1 Region, Hippocampal (PMID 22639866)
- benzyloxycarbonylvalyl-alanyl-aspartyl fluoromethyl ketone inhibits the reaction [N-Methylaspartate inhibits the reaction [[the compound deficiency co-treated with Glucose deficiency] results in increased positive regulation of neuron death]], in CA1 Region, Hippocampal (PMID 22639866)
- bisphenol A diglycidyl ether inhibits the reaction [Ursolic Acid inhibits the reaction [[the compound deficiency co-treated with Blood Glucose deficiency] results in increased positive regulation of neuron death]], in Cerebral Cortex (PMID 27274199)
- [Blood Glucose deficiency co-treated with the compound deficiency] results in increased positive regulation of neuron death, in Ileum, Enteric Nervous System (PMID 29427784)

Compound: Oxygen (MeSH D010100)
